Candidate Homo sapiens genes, from OCR of the figure and alias matching: EGF, SRC, JAK2, GIT1, DUSP1, ACE2, PLCB2
Candidate Mus musculus genes, from OCR of the figure and alias matching: Egf, Src, Jak2, Git1, Dusp1, Ace2, Plcb2

Caption: Schematic overview of the intracellular signaling molecules mediating Ang II actions on vascular smooth muscle constriction (brown arrows), transcription, growth and protein synthesis (blue arrows) vs. the signaling pathways (green arrows) activated by Ang-(1–7) which limits AT1-R pathway activation through stimulation of antioxidant responses mediated by NO production, prostaglandin synthesis, and reduction in the rate of Ang II metabolism by membrane anchored ACE2Activation of MAP kinases ERK1/2 via the G-coupled AT1-R promotes transactivation of the EGF receptor and stimulation of Ras-dependent and Ras-independent pathways []. Ang-(1–7) binding to the Mas receptor activates endothelial NO synthase (eNOS) mediated stimulation of NO via a protein kinase B (Akt)-dependent pathway. Ang-(1–7) stimulates dose-dependent release of cAMP by prostacyclin-mediated activation of adenylate cyclase. This signaling pathway causes suppression of Ang II stimulation of MAP kinase activities (ERK1/2). Dephosphorylation of MAP kinases by Ang-(1–7)- stimulation of DUSP-1 counteracts Ang II-mediated agonist actions. Pathways represented in the diagram summarized from studies reported in references [,,,–,,,]. Abbreviations: cAMP, cyclic adenosine monophosphate; EGF, epidermal growth factor.
Paper: Twenty years of progress in angiotensin converting enzyme 2 and its link to SARS-CoV-2 disease. Carlos M. Ferrario, et al. Clin Sci (Lond). ;134(19):2645-2664. PMC9055624, F2
Pathway figure: Twenty years of progress in angiotensin converting enzyme 2 and its link to SARS-CoV-2 disease
